Relations of Homo sapiens ALDOA in HumanCyc, through Pathway Commons
Pathway Commons derived these pairs by rule from the database's reactions. Any PMIDs belong to those reactions, and may not test the pair.

ALDOA catalyses a step that follows the step catalysed by DERA [PMID 2649152]; TKT [PMID 2649152, 8419340]; TKTL1 [PMID 2649152]; TKTL2 [PMID 2649152].
ALDOA catalyses a step that precedes the step catalysed by GNPAT [PMID 2649152, 3355497, 6696436, 7717389, 8186247, 9536089 and 1 more]; GPD1 [PMID 2649152, 3355497, 3943520, 6696436, 7717389, 7772607 and 2 more]; TALDO1 [PMID 2649152, 3355497, 6696436, 7717389, 8300619, 10869557 and 6 more].